Ubiquitin chains and ubiquitin enzymes in the TNF-induced NFKB and apoptosis pathways
PMC5490640

Text mining of the figure suggests these Homo sapiens genes: TNF, TRAF2, TRADD, RIPK1, FADD, CYLD, TAB2, SHARPIN, OTULIN, SPATA2, RELA
